A biochemical reaction

Equation:
Carbamoyl phosphate + Putrescine <=> Orthophosphate + N-Carbamoylputrescine

Compounds:
Orthophosphate (C00009, H3PO4)
Putrescine (C00134, C4H12N2)
Carbamoyl phosphate (C00169, CH4NO5P)
N-Carbamoylputrescine (C00436, C5H13N3O)

Substrate-product pairs:
Putrescine / N-Carbamoylputrescine (RC00096)

This reaction is carbamoyl-phosphate:putrescine carbamoyltransferase.
KEGG reaction R01399

Enzymes:
putrescine carbamoyltransferase (EC 2.1.3.6)

Cross-references:
RHEA: 21939
